Organism: Pseudomonas aeruginosa PAO1
Location: Cytoplasmic
General function: lipid biosynthetic process

## Gene Ontology
Process: lipid biosynthetic process

Protein: conserved hypothetical protein (PA5546)